PMS2P4 (Homo sapiens): relations recorded in Comparative Toxicogenomics Database
This database curates links between chemicals and genes. Its gene-to-gene pairs are inferred by rule, often only because both genes are linked to the same chemical, so the cited papers may not show a direct effect.

PMS2P4 has its expression controlled by TP53 [PMID 15016801].
PMS2P4 is affected by 5-fluorouracil; N,N-diethyl-m-toluamide [PMID 28991164]; cisplatin [PMID 27392435]; fipronil [PMID 28991164]; silicon dioxide [PMID 25351596]; temozolomide [PMID 31758290].